Pathway figure: Post-transcriptional (a and b) and post-translational (c) regulation of anthocyanin biosynthesis in tomato
Paper: Recent progress in unraveling the molecular mechanisms of anthocyanin biosynthesis and regulation in tomato. Yuanyuan Kong, et al. Hortic Res. 2026 Jun;13(6). PMC13246270, F3

Caption: Post-transcriptional (a and b) and post-translational (c) regulation of anthocyanin biosynthesis in tomato. (a) the TF SlAN2-like generates multiple protein isoforms through alternative splicing and aberrant splicing. These isoforms regulate the expression of Anthocyanin Biosynthesis Pathway (ABP) genes, thereby influencing anthocyanin accumulation. SlMYB-atv is truncated and no longer able to repress the action of the MBW complex. (b) miR858 and miR1916 suppress anthocyanin accumulation by targeting and inhibiting the expression of key TFs, including SlMYB48-like, SlMYB7-like, and SlMYB12. miR156/7 and miR159 may also inhibit anthocyanin accumulation by repressing the expression of ABP genes. (c) SlCOP1, COI1, and SlCSN5-2 promote the degradation of specific proteins, including SlHY5, SlJAF13, SlBBX20, and SlJAZ proteins, thereby affecting anthocyanin accumulation. Abbreviations: Constitutive Photomorphogenic 1 (COP1), CORONATINE INSENSITIVE1 (COI1), COP9 signalosome (CSN), Elongated hypocotyl 5 (HY5), JA ZIM-domain (JAZ), B-box 20 (BBX20)
